Ano4 (Anoctamin-4, Q8C5H1), Mus musculus

Lipid metabolism enzyme curated in SwissLipids (SLP:000000374). Curated reactions: 3.

1. 1,2-diacyl-sn-glycero-3-phospho-L-serine => 1,2-diacyl-sn-glycero-3-phospho-L-serine (RHEA:38664)
2. Galactosyl ceramide (d18:1(4E)) => Galactosyl ceramide (d18:1(4E)) (RHEA:38900)
3. 1,2-diacyl-sn-glycero-3-phosphocholine <= 1,2-diacyl-sn-glycero-3-phosphocholine (RHEA:38573)